Organism: Homo sapiens
Source: ComPPI, location

Members (14595):
1. DENND3, DENND4C, DENND5A, DENND5B, DENND6A, DENR, DEPDC1, DEPDC1B, DEPDC5, DEPDC7, DEPP1, DEPTOR, DERA, DERL1, DERL2, DERL3, DES, DESI1, DESI2, DET1, DEUP1, DEXI, DFFA, DFFB, DGAT2, DGCR2, DGCR8, DGKA, DGKB, DGKD, DGKE, DGKG, DGKH, DGKI, DGKQ, DGKZ, DGLUCY, DHCR7, DHDDS, DHDH, DHODH, DHPS, DHRS1, DHRS11, DHRS12, DHRS13, DHRS2, DHRS4, DHRS7B, DHRS9
2. DHRSX, DHTKD1, DHX15, DHX16, DHX29, DHX30, DHX32, DHX33, DHX34, DHX35, DHX36, DHX37, DHX38, DHX40, DHX57, DHX58, DHX8, DHX9, DIABLO, DIAPH1, DIAPH2, DIAPH3, DICER1, DIDO1, DIMT1, DIO2, DIP2B, DIP2C, DIPK1A, DIPK1B, DIRAS1, DIRAS2, DIRAS3, DIS3, DIS3L, DIS3L2, DISC1, DISP3, DIXDC1, DKC1, DKK3, DKKL1, DLAT, DLC1, DLD, DLG1, DLG2, DLG3, DLG4, DLG5
3. DLGAP2, DLGAP4, DLGAP5, DLST, DLX1, DMAC2L, DMAP1, DMBT1, DMD, DMKN, DMPK, DMRT3, DMRTA1, DMRTB1, DMRTC1, DMRTC2, DMTF1, DMTN, DMWD, DMXL1, DMXL2, DNA2, DNAAF1, DNAAF10, DNAAF11, DNAAF19, DNAAF2, DNAAF3, DNAAF4, DNAAF5, DNAAF6, DNAAF8, DNAAF9, DNAH1, DNAH10, DNAH11, DNAH12, DNAH14, DNAH2, DNAH3, DNAH5, DNAH6, DNAH7, DNAH8, DNAH9, DNAI1, DNAI2, DNAI3, DNAI7, DNAJA1
4. DNAJA2, DNAJA3, DNAJA4, DNAJB1, DNAJB13, DNAJB14, DNAJB2, DNAJB4, DNAJB5, DNAJB6, DNAJB7, DNAJB8, DNAJB9, DNAJC11, DNAJC12, DNAJC13, DNAJC16, DNAJC18, DNAJC2, DNAJC21, DNAJC24, DNAJC27, DNAJC3, DNAJC30, DNAJC4, DNAJC5, DNAJC5B, DNAJC6, DNAJC7, DNAJC8, DNAJC9, DNAL1, DNAL4, DNALI1, DNASE1, DNASE2, DNASE2B, DND1, DNHD1, DNLZ, DNM1, DNM1L, DNM2, DNM3, DNMBP, DNMT3A, DNMT3B, DNPEP, DNPH1, DNTT
5. DNTTIP2, DOC2A, DOC2B, DOCK1, DOCK10, DOCK11, DOCK2, DOCK3, DOCK4, DOCK5, DOCK6, DOCK7, DOCK8, DOCK9, DOHH, DOK1, DOK2, DOK3, DOK4, DOK5, DOK6, DOK7, DOLPP1, DONSON, DOP1A, DOP1B, DOT1L, DPAGT1, DPEP1, DPF1, DPF2, DPH1, DPH2, DPH3, DPH5, DPH6, DPH7, DPM1, DPM2, DPM3, DPP10, DPP3, DPP4, DPP6, DPP7, DPP8, DPP9, DPPA3, DPT, DPY19L1
6. DPY19L3, DPY19L4, DPY30, DPYD, DPYS, DPYSL2, DPYSL3, DPYSL4, DPYSL5, DQX1, DRAM1, DRAM2, DRAP1, DRC1, DRC12, DRC3, DRC7, DRD2, DRG1, DRG2, DRICH1, DRP2, DSCAM, DSCAML1, DSCC1, DSE, DSG2, DSN1, DSP, DST, DSTN, DSTYK, DTD1, DTD2, DTL, DTNA, DTNB, DTNBP1, DTWD1, DTX1, DTX2, DTX3, DTX3L, DTX4, DTYMK, DUS2, DUS3L, DUS4L, DUSP1, DUSP10
7. DUSP12, DUSP13A, DUSP13B, DUSP14, DUSP15, DUSP16, DUSP18, DUSP19, DUSP21, DUSP22, DUSP23, DUSP26, DUSP29, DUSP3, DUSP6, DUSP7, DUSP8, DUSP9, DUX4, DVL1, DVL1P1, DVL2, DVL3, DXO, DYDC1, DYM, DYNC1H1, DYNC1I1, DYNC1I2, DYNC1LI1, DYNC1LI2, DYNC2H1, DYNC2I1, DYNC2I2, DYNC2LI1, DYNLL1, DYNLL2, DYNLRB1, DYNLRB2, DYNLT1, DYNLT2B, DYNLT3, DYNLT4, DYNLT5, DYRK1A, DYRK1B, DYRK2, DYRK3, DYRK4, DYSF
8. DZANK1, DZIP1, DZIP1L, DZIP3, E1CEI4, E1CKY7, E2F1, E2F3, E2F6, E2F8, E2QRF5, E3W994, E5RFK1, E5RFK5, E5RFM2, E5RFP2, E5RFY4, E5RGQ5, E5RGS2, E5RGS4, E5RGT3, E5RGV0, E5RH49, E5RH50, E5RH53, E5RH77, E5RHC2, E5RHK4, E5RHM5, E5RI67, E5RI99, E5RIH5, E5RIW3, E5RIX8, E5RJ67, E5RJF8, E5RJN2, E5RJN7, E7EM83, E7EMC0, E7EMD6, E7EMZ9, E7EN77, E7ENB6, E7ENI6, E7ENJ7, E7ENZ3, E7EPN9, E7EPP6, E7EPP7
9. E7EPS7, E7EPT6, E7EPX0, E7EQG2, E7EQN9, E7EQT0, E7EQV3, E7EQY4, E7ER08, E7ER68, E7ERI8, E7ERJ7, E7ERK2, E7ERK7, E7ERK9, E7ERW5, E7ES19, E7ES33, E7ES87, E7ESD2, E7ESI2, E7ESJ3, E7ESJ7, E7ESK6, E7ESL9, E7ESS3, E7ESS6, E7ET92, E7ETB0, E7ETB3, E7ETN2, E7ETR0, E7ETY7, E7EU85, E7EUC4, E7EUF1, E7EUK8, E7EUL7, E7EUN9, E7EUV9, E7EV43, E7EVA0, E7EVC7, E7EVI1, E7EVJ4, E7EVJ5, E7EVR1, E7EW32, E7EW49, E7EW59
10. E7EW69, E7EW84, E7EWB6, E7EWD6, E7EWK1, E7EWM2, E7EWN3, E7EWX6, E7EX17, E7EX28, E7EX90, E9PAP3, E9PAR0, E9PB28, E9PBC6, E9PBG3, E9PBG7, E9PBI9, E9PBP6, E9PBZ2, E9PC49, E9PC54, E9PCA1, E9PCD1, E9PCH5, E9PCN2, E9PCN4, E9PCV4, E9PCY7, E9PD14, E9PD50, E9PD53, E9PD56, E9PD68, E9PDD6, E9PDE4, E9PDE8, E9PDI2, E9PDJ2, E9PDJ9, E9PDK2, E9PDU5, E9PDV3, E9PE22, E9PEE8, E9PEH6, E9PEI4, E9PEJ6, E9PES4, E9PF16
11. E9PF19, E9PF42, E9PF82, E9PFB9, E9PFE2, E9PFH7, E9PFI7, E9PFN4, E9PFR3, E9PFR9, E9PFX0, E9PFX5, E9PG19, E9PG22, E9PG37, E9PG40, E9PGT6, E9PGW9, E9PH57, E9PH82, E9PHI6, E9PHM6, E9PHR9, E9PHV5, E9PI61, E9PIL2, E9PIR1, E9PIZ4, E9PJ55, E9PJ95, E9PJF4, E9PJF5, E9PJK4, E9PJN1, E9PJN9, E9PJX4, E9PK12, E9PK59, E9PK61, E9PK67, E9PKC0, E9PKE2, E9PKP3, E9PKS9, E9PKU7, E9PL69, E9PL79, E9PLB0, E9PLC4, E9PLD1
12. E9PLK3, E9PLK9, E9PLM8, E9PLR9, E9PM19, E9PMA4, E9PMI6, E9PMP7, E9PMR6, E9PMS6, E9PMT2, E9PN83, E9PN89, E9PNI7, E9PNK6, E9PNL2, E9PNL3, E9PNP3, E9PNS3, E9PNT2, E9PP91, E9PPQ1, E9PPU1, E9PQD7, E9PQE8, E9PRL4, E9PRZ2, E9PS74, E9PSF2, EAF1, EAPP, EARS2, EBF1, EBF3, EBNA1BP2, EBP, ECD, ECE1, ECE2, ECH1, ECHDC1, ECI2, ECM1, ECPAS, ECSCR, ECSIT, ECT2, ECT2L, EDA, EDARADD
13. EDC3, EDC4, EDEM1, EDEM3, EDF1, EDN1, EDN2, EDNRB, EDRF1, EEA1, EED, EEF1A1, EEF1A1P5, EEF1A2, EEF1AKMT1, EEF1AKMT3, EEF1AKMT4, EEF1AKMT4-ECE2, EEF1B2, EEF1D, EEF1E1, EEF1G, EEF2, EEF2K, EEF2KMT, EEFSEC, EEIG1, EEIG2, EEPD1, EFCAB11, EFCAB14, EFCAB2, EFCAB3, EFCAB6, EFCAB7, EFCC1, EFHC1, EFHD1, EFHD2, EFL1, EFNA2, EFNA5, EFNB2, EFR3A, EFR3B, EFS, EFTUD2, EGFL8, EGFLAM, EGFR
14. EGLN1, EGLN2, EGLN3, EGR1, EGR2, EHBP1, EHBP1L1, EHD1, EHD2, EHD3, EHD4, EHF, EHHADH, EHMT1, EHMT2, EI24, EID1, EID2, EID2B, EIF1, EIF1AD, EIF1AX, EIF1AY, EIF1B, EIF2A, EIF2AK1, EIF2AK2, EIF2AK3, EIF2AK4, EIF2B1, EIF2B2, EIF2B3, EIF2B4, EIF2B5, EIF2D, EIF2S1, EIF2S2, EIF2S3, EIF2S3B, EIF3A, EIF3B, EIF3C, EIF3CL, EIF3D, EIF3E, EIF3F, EIF3G, EIF3H, EIF3I, EIF3J
15. EIF3K, EIF3L, EIF3M, EIF4A1, EIF4A2, EIF4A3, EIF4B, EIF4E, EIF4E1B, EIF4E2, EIF4E3, EIF4EBP1, EIF4EBP2, EIF4EBP3, EIF4ENIF1, EIF4G1, EIF4G2, EIF4G3, EIF4H, EIF5, EIF5A, EIF5A2, EIF5AL1, EIF5B, EIF6, EIPR1, ELAC1, ELANE, ELAVL1, ELAVL2, ELAVL3, ELAVL4, ELF2, ELF3, ELF5, ELFN1, ELFN2, ELK4, ELMO1, ELMO2, ELMO3, ELMOD1, ELMOD2, ELMOD3, ELN, ELOA, ELOB, ELOF1, ELOVL3, ELOVL5
16. ELP1, ELP2, ELP3, ELP4, ELP5, ELP6, EMC1, EMC2, EMC3, EMC6, EMC8, EMC9, EMD, EME1, EME2, EMG1, EMILIN1, EML1, EML2, EML3, EML4, EML5, EML6, EMP2, ENAH, ENC1, ENDOD1, ENDOV, ENGASE, ENKD1, ENKUR, ENO1, ENO2, ENO3, ENOPH1, ENOSF1, ENOX1, ENOX2, ENPEP, ENPP1, ENPP2, ENPP3, ENSA, ENTPD3, ENTPD4, ENTPD5, ENTR1, ENTREP1, ENTREP3, ENY2
17. EOGT, EOLA1, EP300, EPAS1, EPB41, EPB41L1, EPB41L2, EPB41L3, EPB41L4A, EPB41L4B, EPB41L5, EPB42, EPDR1, EPG5, EPHA10, EPHA4, EPHA5, EPHB1, EPHB2, EPHB3, EPHB6, EPHX2, EPHX4, EPM2A, EPM2AIP1, EPN1, EPN2, EPN3, EPOP, EPOR, EPPK1, EPRS1, EPS15, EPS15L1, EPS8, EPS8L1, EPS8L2, EPS8L3, EPSTI1, EPX, ERAL1, ERAP1, ERAS, ERBB2, ERBB3, ERBIN, ERC1, ERC2, ERCC1, ERCC2
18. ERCC6L, ERCC6L2, ERCC8, EREG, ERF, ERFE, ERG, ERG28, ERGIC1, ERGIC2, ERGIC3, ERH, ERI1, ERI3, ERICH1, ERICH2, ERICH3, ERICH4, ERICH5, ERICH6, ERICH6B, ERLEC1, ERLIN2, ERMAP, ERMARD, ERMN, ERN1, ERO1B, ERP29, ERP44, ERRFI1, ERV3-1, ESAM, ESCO1, ESD, ESF1, ESPL1, ESPN, ESPNL, ESR1, ESR2, ESRP1, ESRP2, ESRRA, ESRRB, ESRRG, ESX1, ESYT1, ESYT2, ESYT3
19. ETAA1, ETF1, ETFB, ETFBKMT, ETFDH, ETFRF1, ETHE1, ETNK1, ETNK2, ETNPPL, ETS2, ETV1, ETV3, ETV5, ETV6, ETV7, EURL, EVA1A, EVA1B, EVC, EVI5, EVI5L, EVL, EVPL, EWSR1, EXD1, EXD2, EXD3, EXO5, EXOC1, EXOC2, EXOC3, EXOC3L1, EXOC3L2, EXOC4, EXOC5, EXOC6, EXOC6B, EXOC7, EXOC8, EXOG, EXOSC1, EXOSC10, EXOSC2, EXOSC3, EXOSC4, EXOSC5, EXOSC6, EXOSC7, EXOSC8
20. EXOSC9, EXT1, EXT2, EXTL2, EYA1, EYA2, EYA3, EYA4, EZHIP, EZR, F11, F11R, F13A1, F1T0E5, F1T0I1, F2R, F2Z2M5, F2Z2Q0, F2Z2Q2, F2Z2W7, F2Z2Y8, F2Z381, F2Z393, F3, F5GWF3, F5GWI4, F5GWI9, F5GWN5, F5GWT4, F5GX24, F5GX28, F5GX58, F5GX71, F5GXB9, F5GXC5, F5GXF0, F5GXK4, F5GXQ0, F5GXR3, F5GXY7, F5GY05, F5GYK0, F5GYW0, F5GZ28, F5GZ78, F5GZ90, F5GZ97, F5GZK1, F5GZY1, F5H032
21. F5H0B3, F5H0C4, F5H0M7, F5H0R1, F5H127, F5H1T2, F5H1T4, F5H269, F5H2D5, F5H2T0, F5H365, F5H3B6, F5H3S6, F5H459, F5H483, F5H496, F5H4D1, F5H4Z8, F5H5D3, F5H5K1, F5H5U2, F5H670, F5H6P3, F5H6W4, F5H6X6, F5H7C2, F5H7C8, F5H7L3, F5H7Q8, F5H7S3, F5H7T0, F5H8L0, F6QMI7, F6RAJ7, F6RJM5, F6RTR7, F6RWC2, F6S8N6, F6SFB5, F6SYF8, F6T8Q0, F6TR53, F6U1T9, F6U236, F6U4U2, F6UJY1, F6VDE0, F6VEM6, F6VUX8, F6W0P0
22. F6WF08, F6WIT2, F6WQW2, F8VNR3, F8VQP2, F8VQZ7, F8VSH2, F8VSL7, F8VTQ9, F8VU11, F8VU56, F8VUB4, F8VV49, F8VV52, F8VVB9, F8VVY5, F8VWL3, F8VWT9, F8VXI9, F8VXU5, F8VZ81, F8W1G2, F8W1R0, F8W6D9, F8W6G1, F8W6G9, F8W6I9, F8W6L3, F8W6N3, F8W705, F8W726, F8W754, F8W785, F8W7C6, F8W7T7, F8W808, F8W822, F8W876, F8W883, F8W8D4, F8W8I6, F8W8L6, F8W930, F8W946, F8W9J4, F8W9S7, F8W9S8, F8W9Y9, F8WA39, F8WAE5
23. F8WAI0, F8WAK5, F8WAL6, F8WB53, F8WBA3, F8WBW8, F8WC86, F8WC89, F8WCZ6, F8WD15, F8WD26, F8WDL1, F8WDT5, F8WE91, F8WEL6, FA2H, FAAH, FAAH2, FAAP100, FAAP20, FAAP24, FABP1, FABP2, FABP3, FABP4, FABP5, FABP7, FADD, FAF1, FAF2, FAH, FAHD1, FAHD2A, FAHD2B, FAIM, FAIM2, FAM107A, FAM107B, FAM110A, FAM110B, FAM110C, FAM111A, FAM111B, FAM114A1, FAM114A2, FAM117A, FAM117B, FAM118A, FAM118B, FAM120A
24. FAM120B, FAM120C, FAM124A, FAM124B, FAM131A, FAM131B, FAM131C, FAM133A, FAM133B, FAM135A, FAM136A, FAM13A, FAM13B, FAM13C, FAM149A, FAM151A, FAM151B, FAM153A, FAM161A, FAM161B, FAM162A, FAM163B, FAM167A, FAM169A, FAM174A, FAM177A1, FAM178B, FAM180B, FAM184A, FAM184B, FAM185A, FAM186A, FAM186B, FAM187B, FAM193A, FAM193B, FAM199X, FAM200A, FAM200C, FAM204A, FAM20A, FAM20C, FAM210A, FAM210B, FAM216A, FAM217A, FAM217B, FAM218A, FAM219A, FAM220A
25. FAM221A, FAM222A, FAM229B, FAM241A, FAM241B, FAM32A, FAM3B, FAM43A, FAM53B, FAM53C, FAM72A, FAM72B, FAM72D, FAM76A, FAM76B, FAM78B, FAM81A, FAM81B, FAM83B, FAM83D, FAM83F, FAM83G, FAM83H, FAM86B2, FAM86C1P, FAM89A, FAM89B, FAM90A1, FAM91A1, FAM98A, FAM98B, FAN1, FANCC, FANCD2, FANCG, FANCI, FANCL, FANK1, FAP, FAR1, FAR2, FARP1, FARP2, FARS2, FARSA, FARSB, FAS, FASLG, FASN, FASTK
26. FASTKD1, FASTKD2, FASTKD3, FASTKD5, FAT1, FAT3, FAT4, FATE1, FAU, FBF1, FBH1, FBL, FBLIM1, FBLL1, FBN1, FBN2, FBP1, FBP2, FBRS, FBRSL1, FBXL12, FBXL13, FBXL14, FBXL15, FBXL16, FBXL17, FBXL18, FBXL19, FBXL2, FBXL20, FBXL22, FBXL3, FBXL4, FBXL5, FBXL6, FBXL7, FBXL8, FBXO10, FBXO11, FBXO15, FBXO16, FBXO17, FBXO2, FBXO21, FBXO22, FBXO24, FBXO25, FBXO27, FBXO28, FBXO3
27. FBXO30, FBXO31, FBXO32, FBXO33, FBXO34, FBXO36, FBXO38, FBXO39, FBXO4, FBXO40, FBXO41, FBXO42, FBXO44, FBXO45, FBXO46, FBXO48, FBXO5, FBXO6, FBXO7, FBXO8, FBXO9, FBXW11, FBXW12, FBXW2, FBXW4, FBXW5, FBXW7, FBXW8, FBXW9, FCAMR, FCER1G, FCF1, FCGR2B, FCGR3A, FCGR3B, FCHO1, FCHO2, FCHSD1, FCHSD2, FCMR, FCSK, FDFT1, FDPS, FDXACB1, FEM1A, FEM1B, FEM1C, FER, FERMT1, FERMT2
28. FERMT3, FERRY3, FES, FEZ1, FEZ2, FEZF1, FGA, FGB, FGD1, FGD2, FGD3, FGD4, FGD5, FGD6, FGF1, FGF11, FGF12, FGF13, FGF5, FGFR1OP2, FGFR2, FGFR3, FGFRL1, FGG, FGGY, FGR, FH, FHIP1A, FHIP1B, FHIP2A, FHIP2B, FHIT, FHL1, FHL2, FHOD1, FHOD3, FIBCD1, FIBP, FIG4, FIGN, FIGNL1, FILIP1, FIP1L1, FIS1, FITM1, FIZ1, FJX1, FKBP10, FKBP11, FKBP14
29. FKBP15, FKBP1A, FKBP1B, FKBP2, FKBP3, FKBP4, FKBP5, FKBP6, FKBP7, FKBP8, FKBP9, FKBP9P1, FKBPL, FKRP, FKTN, FLACC1, FLAD1, FLCN, FLG, FLG2, FLI1, FLII, FLNA, FLNB, FLNC, FLOT1, FLOT2, FLRT1, FLRT2, FLRT3, FLT1, FLYWCH1, FLYWCH2, FMN1, FMN2, FMNL1, FMNL2, FMNL3, FMO2, FMO5, FMR1, FN1, FN3K, FN3KRP, FNBP1, FNBP1L, FNDC11, FNDC4, FNDC8, FNIP1
30. FNIP2, FNTA, FNTB, FOLH1, FOLH1B, FOSB, FOXA3, FOXC1, FOXI1, FOXJ3, FOXK2, FOXM1, FOXN2, FOXN4, FOXO1, FOXO3, FOXO4, FOXO6, FOXP1, FOXP2, FOXP3, FOXP4, FOXR2, FOXS1, FPGS, FPGT, FPR1, FPR2, FRAT1, FRAT2, FREM2, FRG1, FRK, FRMD1, FRMD3, FRMD4A, FRMD4B, FRMD5, FRMD6, FRMD7, FRMD8, FRMD8P1, FRMPD1, FRMPD2, FRMPD4, FRRS1L, FRS2, FRS3, FRY, FRYL
31. FSAF1, FSCN1, FSCN2, FSCN3, FSD1, FSD1L, FSD2, FSHB, FSIP2, FSTL1, FSTL5, FTCD, FTH1, FTHL17, FTL, FTO, FTSJ1, FTSJ3, FUBP3, FUCA1, FUCA2, FUNDC2, FUS, FUT10, FUT2, FUT4, FUT8, FUT9, FUZ, FXN, FXR1, FXR2, FXYD1, FXYD6, FYB1, FYB2, FYCO1, FYN, FZD10, FZD2, FZD3, FZD4, FZD9, FZR1, G0S2, G0Z2K0, G2E3, G3BP1, G3BP2, G3V0E5
32. G3V0E9, G3V121, G3V124, G3V140, G3V160, G3V1B8, G3V1J5, G3V1L9, G3V1P3, G3V1Q4, G3V1Q5, G3V1S3, G3V1X1, G3V207, G3V2J7, G3V2M4, G3V2R1, G3V2U7, G3V2W1, G3V302, G3V438, G3V4I0, G3V4N7, G3V529, G3V562, G3V5T9, G3V5X7, G3XA84, G3XA89, G3XAF7, G3XAP0, G5E962, G5E968, G5E9C2, G5E9C5, G5E9D8, G5E9H3, G5E9H6, G5E9I4, G5E9L6, G5E9R9, G5E9W2, G5EA03, G5EA09, G5EA39, G5EA54, G6PD, G8JLB6, G8JLD3, G8JLG1
33. G8JLH2, GAA, GAB1, GAB2, GAB3, GABARAP, GABARAPL1, GABARAPL2, GABBR1, GABPB1, GABPB2, GABRA5, GAD1, GAD2, GADD45A, GADD45B, GADD45G, GADD45GIP1, GAGE1, GAGE12F, GAGE12G, GAGE12I, GAGE13, GAGE2B, GAGE4, GAGE8, GAK, GAL, GAL3ST1, GAL3ST4, GALC, GALE, GALK1, GALK2, GALM, GALNS, GALNT1, GALNT10, GALNT11, GALNT15, GALNT2, GALNT3, GALNT4, GALNT5, GALNT6, GALNT8, GALNT9, GALT, GAMT, GAN
34. GANAB, GANC, GAP43, GAPDH, GAPDHS, GAPVD1, GAR1, GAREM1, GAREM2, GARIN5B, GARNL3, GARRE1, GARS1, GART, GAS2, GAS2L1, GAS2L2, GAS2L3, GAS6, GAS7, GAS8, GASK1A, GATA2, GATA5, GATAD1, GATB, GATC, GATD1, GBA1, GBA2, GBA3, GBE1, GBF1, GBP1, GBP2, GBP3, GBP5, GBP6, GBP7, GC, GCA, GCC1, GCC2, GCFC2, GCG, GCH1, GCHFR, GCK, GCKR, GCLC
35. GCLM, GCM1, GCN1, GCNT3, GCSAML, GCSH, GDA, GDAP1, GDAP2, GDE1, GDF11, GDF15, GDF3, GDF6, GDI1, GDI2, GDNF, GDPD1, GDPD2, GDPD3, GDPD5, GDPGP1, GEM, GEMIN2, GEMIN4, GEMIN5, GEMIN6, GEMIN7, GEMIN8, GEN1, GET3, GET4, GFAP, GFER, GFM1, GFM2, GFOD1, GFOD2, GFPT1, GFPT2, GFRA3, GFUS, GGA1, GGA2, GGA3, GGCT, GGCX, GGH, GGN, GGNBP2
36. GGPS1, GGT1, GGT7, GGTLC1, GHR, GHRHR, GID4, GID8, GIGYF1, GIGYF2, GIMAP2, GIMAP4, GIMAP6, GIMAP7, GIN1, GINS1, GINS3, GINS4, GIPC1, GIPC2, GIPC3, GIPR, GIT1, GIT2, GJA1, GJB3, GK, GK2, GK5, GKAP1, GLA, GLB1, GLB1L, GLB1L2, GLB1L3, GLCCI1, GLE1, GLG1, GLI1, GLI3, GLIPR2, GLIS2, GLMN, GLMP, GLO1, GLOD4, GLRA1, GLRX, GLRX2, GLRX3
37. GLT1D1, GLT8D1, GLT8D2, GLTP, GLUD1, GLUD2, GLUL, GLYAT, GLYCTK, GLYR1, GM2A, GMCL1, GMCL2, GMDS, GMEB1, GMEB2, GMFB, GMFG, GMIP, GMNN, GMPPA, GMPPB, GMPR, GMPR2, GMPS, GNA11, GNA12, GNA13, GNA14, GNAI1, GNAI2, GNAI3, GNAL, GNAO1, GNAQ, GNAS, GNAT1, GNAT2, GNAZ, GNB1, GNB1L, GNB2, GNB4, GNB5, GNE, GNG10, GNG11, GNG12, GNG13, GNG2
38. GNG3, GNG4, GNG7, GNG8, GNGT1, GNGT2, GNL1, GNL3L, GNLY, GNMT, GNPAT, GNPDA1, GNPDA2, GNPNAT1, GNPTG, GNS, GOLGA1, GOLGA2, GOLGA3, GOLGA4, GOLGA6A, GOLGA6L2, GOLGA6L9, GOLGA7, GOLGA7B, GOLGA8A, GOLGA8B, GOLGA8R, GOLGB1, GOLIM4, GOLM2, GOLPH3, GOLPH3L, GOLT1B, GON4L, GON7, GOPC, GORAB, GORASP1, GORASP2, GOSR1, GOSR2, GOT1, GOT1L1, GP1BA, GP1BB, GP5, GP6, GP9, GPAA1
39. GPAM, GPANK1, GPATCH2L, GPBP1, GPC1, GPC4, GPC5, GPC6, GPCPD1, GPD1, GPD1L, GPHB5, GPHN, GPI, GPLD1, GPM6A, GPN1, GPN2, GPN3, GPR107, GPR108, GPR137, GPR137C, GPR142, GPR143, GPR155, GPR158, GPR17, GPR180, GPR183, GPR37, GPR63, GPR87, GPRASP1, GPRASP2, GPRASP3, GPRC5A, GPRC5B, GPRC5C, GPRIN1, GPRIN2, GPRIN3, GPS1, GPS2, GPSM1, GPSM2, GPSM3, GPT, GPT2, GPX1
40. GPX2, GPX8, GRAMD1A, GRAMD1B, GRAMD2A, GRAMD2B, GRAMD4, GRAP, GRAP2, GRAPL, GRB10, GRB14, GRB2, GRB7, GREB1, GREB1L, GRHL1, GRHPR, GRIA1, GRIA4, GRIK3, GRIN1, GRIN2B, GRIN3A, GRIN3B, GRINA, GRIP1, GRIP2, GRIPAP1, GRK1, GRK2, GRK3, GRK4, GRK5, GRK6, GRK7, GRM1, GRM4, GRM7, GRN, GRSF1, GRTP1, GRWD1, GRXCR1, GSAP, GSDMA, GSDMB, GSDMD, GSDME, GSK3A
41. GSK3B, GSKIP, GSN, GSPT1, GSPT2, GSR, GSS, GSTA1, GSTA2, GSTA3, GSTA4, GSTA5, GSTCD, GSTK1, GSTM1, GSTM2, GSTM3, GSTM4, GSTM5, GSTO1, GSTO2, GSTP1, GSTT1, GSTT2, GSTT2B, GSTZ1, GTDC1, GTF2A1, GTF2E1, GTF2E2, GTF2F1, GTF2F2, GTF2H4, GTF2I, GTF2IRD1, GTF2IRD2, GTF2IRD2B, GTF3C3, GTF3C4, GTF3C6, GTPBP1, GTPBP10, GTPBP2, GTPBP4, GTPBP6, GTSE1, GTSF1, GTSF1L, GUCA1A, GUCA1B
42. GUCY1A1, GUCY1A2, GUCY1B1, GUCY2C, GUCY2D, GUCY2F, GUF1, GUK1, GULP1, GUSB, GUSBP1, GYG1, GYG2, GYPC, GYS1, GYS2, GZMB, GZMH, GZMK, H0UI80, H0Y2M0, H0Y2S2, H0Y2S9, H0Y2V6, H0Y2X5, H0Y349, H0Y413, H0Y4V9, H0Y4W6, H0Y4X3, H0Y517, H0Y7P7, H0Y8A2, H0Y8R2, H0Y9Y3, H0YB70, H0YB92, H0YBA1, H0YDQ3, H0YDQ4, H0YDZ5, H0YEF7, H0YG85, H0YH87, H0YIS7, H0YJE3, H0YJT2, H0YJZ4, H0YK48, H0YKE7
43. H0YL19, H0YLC2, H0YLL6, H0YLR8, H0YM30, H0YN18, H0YNS4, H0YNU5, H1-0, H1-2, H1-3, H1-4, H1-5, H1-6, H1-7, H2AP, H2AX, H2AZ2, H2BC11, H2BC12, H2BC12L, H2BC13, H2BC14, H2BC15, H2BC17, H2BC18, H2BC21, H2BC26, H2BC3, H2BC5, H2BC7, H2BC9, H3BLT4, H3BMC5, H3BMF4, H3BMQ0, H3BN78, H3BN99, H3BND4, H3BNW8, H3BP16, H3BPB8, H3BPE1, H3BPJ7, H3BPP3, H3BPS4, H3BPU4, H3BPZ6, H3BQ19, H3BQ24
44. H3BQB0, H3BQN8, H3BQQ4, H3BQQ8, H3BQR2, H3BRE9, H3BRH9, H3BRL8, H3BRQ0, H3BRW9, H3BS42, H3BSE3, H3BST3, H3BTH8, H3BTP3, H3BTQ9, H3BU63, H3BUF6, H3BUK6, H3BUN6, H3BV03, H3BVB1, H4C4, H7BXC7, H7BXD5, H7BXF5, H7BXG1, H7BXH2, H7BXH9, H7BXI1, H7BXT3, H7BXY1, H7BXY3, H7BXY6, H7BY63, H7BYC7, H7BYY1, H7BZ66, H7C1C9, H7C1F9, H7C1U3, H7C3D2, H7C410, H7C4C8, H7C4S4, H7C5E9, H8Y6P7, H9KV63, H9KV77, H9ME53
45. H9NIL4, HAAO, HABP4, HACD3, HACL1, HADH, HADHA, HAGH, HAGHL, HAND1, HAND2, HAO1, HAO2, HAP1, HAPLN1, HAPLN3, HAPSTR1, HARBI1, HARS1, HARS2, HAS3, HASPIN, HAT1, HAUS1, HAUS2, HAUS3, HAUS4, HAUS5, HAUS6, HAUS7, HAUS8, HAVCR1, HAX1, HBA2, HBB, HBD, HBE1, HBG1, HBG2, HBM, HBQ1, HBS1L, HBZ, HCCS, HCFC1, HCFC2, HCK, HCLS1, HCN4, HCRT
46. HDAC1, HDAC10, HDAC3, HDAC4, HDAC5, HDAC6, HDAC7, HDAC8, HDAC9, HDC, HDDC2, HDDC3, HDGF, HDGFL3, HDHD2, HDLBP, HDX, HEATR1, HEATR3, HEATR4, HEATR5A, HEATR5B, HEATR6, HEBP1, HEBP2, HECA, HECTD1, HECTD2, HECTD3, HECTD4, HECW1, HECW2, HEG1, HELB, HELLS, HELQ, HELZ, HELZ2, HEMGN, HEMK2, HENMT1, HEPACAM, HEPACAM2, HEPH, HERC1, HERC2, HERC2P3, HERC3, HERC4, HERC5
47. HERC6, HERPUD1, HES4, HES5, HES6, HEXA, HEXB, HEXD, HEXIM1, HEXIM2, HEY1, HEY2, HEYL, HFE, HFM1, HGD, HGF, HGH1, HGS, HHATL, HHEX, HIBCH, HIC1, HIC2, HID1, HIF1A, HIF1AN, HIF3A, HIGD2A, HIGD2B, HIKESHI, HILPDA, HINT1, HINT2, HINT3, HIP1, HIP1R, HIPK1, HIPK2, HIPK3, HIPK4, HJURP, HK1, HK2, HK3, HKDC1, HLA-B, HLA-DMA, HLA-DMB, HLA-DOA
48. HLA-DOB, HLA-DPA1, HLA-DPB1, HLA-DQA1, HLA-DQA2, HLA-DQB1, HLA-DRA, HLA-DRB1, HLA-DRB3, HLA-DRB4, HLA-DRB5, HLA-E, HLCS, HLX, HM13, HMBOX1, HMBS, HMG20A, HMGA1, HMGA2, HMGB2, HMGCL, HMGCLL1, HMGCR, HMGCS1, HMGN2, HMGN3, HMGN4, HMMR, HMOX1, HMOX2, HMX3, HNF1A, HNF4A, HNF4G, HNMT, HNRNPA0, HNRNPA1, HNRNPA2B1, HNRNPA3, HNRNPAB, HNRNPC, HNRNPD, HNRNPDL, HNRNPF, HNRNPH1, HNRNPH2, HNRNPK, HNRNPL, HNRNPLL
49. HNRNPM, HNRNPR, HNRNPU, HNRNPUL1, HNRNPUL2, HOGA1, HOMER1, HOMER2, HOMER3, HOMEZ, HOOK1, HOOK2, HOOK3, HOPX, HORMAD2, HOXA10, HOXA2, HOXB2, HOXB4, HOXB5, HOXB7, HOXC11, HOXC6, HOXC8, HOXC9, HOXD10, HOXD3, HP, HP1BP3, HPCA, HPCAL1, HPCAL4, HPD, HPF1, HPGD, HPGDS, HPN, HPR, HPRT1, HPS1, HPS3, HPS4, HPS5, HPS6, HPSE, HRAS, HRC, HRH1, HRNR, HROB
50. HS1BP3, HS3ST1, HS3ST3A1, HS3ST3B1, HSCB, HSD11B1, HSD11B1L, HSD11B2, HSD17B1, HSD17B11, HSD17B13, HSD17B14, HSD17B2, HSD17B3, HSD17B4, HSD17B6, HSD17B7, HSD17B8, HSD3B2, HSD3B7, HSDL1, HSDL2, HSF1, HSF2, HSF2BP, HSH2D, HSP90AA1, HSP90AA2P, HSP90AA4P, HSP90AA5P, HSP90AB1, HSP90AB2P, HSP90AB3P, HSP90AB4P, HSP90B1, HSP90B2P, HSPA12A, HSPA12B, HSPA14, HSPA1A, HSPA1B, HSPA1L, HSPA2, HSPA4, HSPA4L, HSPA5, HSPA6, HSPA7, HSPA8, HSPB1
51. HSPB2, HSPB3, HSPB6, HSPB7, HSPB8, HSPB9, HSPBAP1, HSPBP1, HSPD1, HSPG2, HSPH1, HTATIP2, HTATSF1, HTR2B, HTR3A, HTR4, HTR7, HTRA2, HTRA3, HTT, HUNK, HUS1, HUS1B, HUWE1, HYAL1, HYAL2, HYAL3, HYCC1, HYCC2, HYDIN, HYI, HYKK, HYLS1, HYOU1, HYPK, I3L072, I3L0A0, I3L0N3, I3L145, I3L1A2, I3L1B5, I3L1R7, I3L208, I3L265, I3L269, I3L288, I3L2B0, I3L2C7, I3L2H2, I3L2J8
52. I3L2N4, I3L2P9, I3L3A7, I3L3I9, I3L3W6, I3L402, I3L4C2, I3L4Q0, I3L4V2, I3NI23, I3NI25, I6L9I8, I6LJZ7, I6LJZ9, IAH1, IARS1, IARS2, IBTK, ICA1, ICA1L, ICAM2, ICE1, ICE2, ID2, IDE, IDH1, IDH3A, IDI1, IDI2, IDO1, IDO2, IDS, IDUA, IER2, IER3, IER5, IFFO1, IFFO2, IFI16, IFI27, IFI27L2, IFI30, IFI35, IFI44, IFIH1, IFIT1, IFIT1B, IFIT2, IFIT3, IFIT5
53. IFITM1, IFITM3, IFNAR1, IFNLR1, IFRD1, IFT122, IFT140, IFT172, IFT20, IFT22, IFT25, IFT27, IFT43, IFT46, IFT52, IFT56, IFT57, IFT70A, IFT70B, IFT74, IFT80, IFT81, IFT88, IFTAP, IGBP1, IGDCC4, IGF1R, IGF2, IGF2BP1, IGF2BP2, IGF2BP3, IGF2R, IGFBP3, IGFBP5, IGFN1, IGHM, IGHMBP2, IGIP, IGKC, IGSF1, IGSF10, IGSF3, IGSF8, IGSF9B, IK, IKBIP, IKBKB, IKBKE, IKBKG, IKZF2
54. IKZF3, IKZF5, IL10RB, IL11, IL12RB1, IL13, IL15, IL15RA, IL16, IL17RA, IL17RB, IL18, IL18BP, IL1A, IL1RAP, IL1RL1, IL1RN, IL20RA, IL20RB, IL23A, IL23R, IL26, IL2RG, IL31RA, IL32, IL33, IL36A, IL36G, IL37, IL4I1, IL6, IL7R, ILDR1, ILDR2, ILF3, ILK, ILKAP, ILRUN, ILVBL, IMMT, IMP3, IMP4, IMPA1, IMPA2, IMPACT, IMPDH1, IMPDH2, IMUP, INA, INAVA
55. INCA1, INCENP, INF2, ING1, ING2, ING3, ING4, INHA, INHBB, INHBE, INIP, INKA1, INMT, INO80, INPP1, INPP4A, INPP4B, INPP5A, INPP5B, INPP5D, INPP5E, INPP5F, INPP5J, INPP5K, INPPL1, INSC, INSIG1, INSR, INSYN1, INTS10, INTS11, INTS12, INTS13, INTS14, INTS15, INTS2, INTS3, INTS4, INTS5, INTS6, INTS6L, INTS7, INTS9, INTU, INVS, IP6K1, IP6K3, IPCEF1, IPO11, IPO13
56. IPO4, IPO5, IPO7, IPO8, IPO9, IPP, IPPK, IQCB1, IQCC, IQCE, IQCF1, IQCF2, IQCG, IQCH, IQCK, IQCN, IQGAP1, IQGAP2, IQGAP3, IQSEC1, IQSEC2, IQUB, IRAG1, IRAG2, IRAK1, IRAK1BP1, IRAK2, IRAK3, IRAK4, IREB2, IRF1, IRF2, IRF3, IRF5, IRF6, IRF7, IRF8, IRF9, IRGC, IRGM, IRGQ, IRS1, IRS2, IRS4, IRX2-DT, IRX3, IRX5, ISCA1, ISCA2, ISCU
57. ISG15, ISG20, ISLR2, ISOC1, ISOC2, IST1, ISY1, ISYNA1, ITCH, ITFG1, ITFG2, ITGA2, ITGA2B, ITGA6, ITGA7, ITGA9, ITGAV, ITGB1, ITGB1BP1, ITGB1BP2, ITGB2, ITGB3, ITGB3BP, ITGB6, ITGB7, ITGB8, ITIH1, ITIH4, ITIH5, ITK, ITM2A, ITM2B, ITM2C, ITPA, ITPK1, ITPKA, ITPKB, ITPKC, ITPR1, ITPR2, ITPR3, ITPRID2, ITPRIP, ITPRIPL2, ITSN1, ITSN2, IVL, IVNS1ABP, J3KMW5, J3KMY0
58. J3KMZ8, J3KN01, J3KN16, J3KN36, J3KN38, J3KN39, J3KN67, J3KNB3, J3KNB5, J3KNB8, J3KNE1, J3KNE7, J3KNE8, J3KNF4, J3KNH0, J3KNI1, J3KNK1, J3KNL2, J3KNN3, J3KNS1, J3KNV4, J3KNW5, J3KNX4, J3KNY7, J3KNZ9, J3KP02, J3KP15, J3KP27, J3KP39, J3KPF9, J3KPJ3, J3KPK1, J3KPY5, J3KQ21, J3KQ26, J3KQL8, J3KQN4, J3KQS6, J3KQV8, J3KQY6, J3KR35, J3KRC8, J3KRF5, J3KRL0, J3KSB8, J3KSI9, J3KSP1, J3KST7, J3KSW1, J3KSY2
59. J3KT10, J3KT76, J3KTE1, J3KTE4, J3KTE5, J3KTN9, J3QKU0, J3QLU9, J3QQS3, J3QQT2, J3QQX2, J3QQY4, J3QR09, J3QR12, J3QRN6, J3QRU1, J3QRV5, J3QS66, J3QSH9, J3QSY4, J3QSZ5, J3QSZ6, J3QT09, J3QT39, J9JIE5, JADE1, JADE2, JADE3, JAG2, JAGN1, JAK1, JAK2, JAK3, JAKMIP1, JAKMIP2, JAML, JAZF1, JCAD, JHY, JKAMP, JMJD1C, JMJD4, JMJD7, JMJD8, JMY, JOSD1, JOSD2, JPH1, JPH2, JPH3
60. JPH4, JPT1, JPT2, JRKL, JSRP1, JTB, JUP, K3W4U1, K4DI89, K4DI96, K7EIG1, K7EJF0, K7EJS8, K7EK35, K7EK53, K7EKI0, K7EKI8, K7EKQ4, K7EL68, K7ELC2, K7ELE9, K7ELP9, K7EM05, K7EM37, K7EN02, K7EN05, K7ENA6, K7ENV2, K7EPA3, K7EPC8, K7EPQ8, K7EQI9, K7EQP6, K7ERF1, K7ES61, K7ESL1, KALRN, KANK1, KANK2, KANK4, KANSL1L, KANSL2, KANSL3, KARS1, KAT14, KAT2A, KAT2B, KAT5, KAT6A, KAT7
61. KATNA1, KATNAL1, KATNAL2, KATNB1, KATNBL1, KATNIP, KAZN, KBTBD13, KBTBD2, KBTBD3, KBTBD4, KBTBD6, KBTBD7, KBTBD8, KCMF1, KCNA1, KCNA2, KCNAB1, KCNAB2, KCNAB3, KCNB1, KCNB2, KCNC1, KCNC2, KCNC4, KCND2, KCNE1, KCNE3, KCNE4, KCNG1, KCNH1, KCNH2, KCNH5, KCNIP1, KCNIP2, KCNIP3, KCNIP4, KCNJ15, KCNJ5-AS1, KCNK1, KCNK16, KCNMB4, KCNN1, KCNN2, KCNN3, KCNN4, KCNQ1, KCNQ5, KCNS2, KCNS3
62. KCNT2, KCTD1, KCTD10, KCTD11, KCTD12, KCTD13, KCTD14, KCTD15, KCTD16, KCTD17, KCTD19, KCTD2, KCTD20, KCTD21, KCTD3, KCTD4, KCTD5, KCTD7, KCTD8, KCTD9, KDELR1, KDF1, KDM1A, KDM1B, KDM4A, KDM4B, KDM4C, KDM4D, KDM5A, KDM5B, KDM5C, KDM5D, KDM6A, KDM6B, KDM8, KEAP1, KEL, KGD4, KHDC4, KHDRBS1, KHK, KHNYN, KHSRP, KIAA0232, KIAA0319, KIAA0408, KIAA0513, KIAA0586, KIAA0753, KIAA1143
63. KIAA1191, KIAA1217, KIAA1328, KIAA1549, KIAA1586, KIAA1671, KIAA1958, KIAA2013, KICS2, KIDINS220, KIF11, KIF12, KIF13A, KIF13B, KIF14, KIF15, KIF16B, KIF17, KIF18A, KIF18B, KIF1A, KIF1B, KIF1C, KIF20A, KIF20B, KIF21A, KIF21B, KIF22, KIF23, KIF24, KIF25, KIF25-AS1, KIF26A, KIF26B, KIF27, KIF2A, KIF2B, KIF2C, KIF3A, KIF3B, KIF3C, KIF4A, KIF4B, KIF5A, KIF5B, KIF5C, KIF6, KIF7, KIF9, KIFAP3
64. KIFC1, KIFC2, KIFC3, KIN, KIR3DL2, KIR3DL3, KIR3DS1, KIRREL1, KIRREL2, KISS1, KISS1R, KITLG, KIZ, KLB, KLC1, KLC2, KLC3, KLC4, KLF11, KLF12, KLF5, KLF6, KLF8, KLF9, KLHDC1, KLHDC10, KLHDC2, KLHDC3, KLHDC4, KLHDC7B, KLHDC8A, KLHDC8B, KLHDC9, KLHL1, KLHL10, KLHL11, KLHL12, KLHL13, KLHL14, KLHL15, KLHL17, KLHL18, KLHL2, KLHL20, KLHL21, KLHL22, KLHL23, KLHL24, KLHL25, KLHL26
65. KLHL28, KLHL29, KLHL3, KLHL31, KLHL32, KLHL33, KLHL34, KLHL35, KLHL36, KLHL38, KLHL4, KLHL40, KLHL41, KLHL42, KLHL5, KLHL6, KLHL7, KLHL8, KLHL9, KLK1, KLK13, KLK6, KLK7, KLK8, KLRC1, KLRC2, KLRC3, KLRC4, KLRG1, KMT2A, KMT2B, KMT2C, KMT2D, KMT2E, KMT5A, KMT5C, KNDC1, KNL1, KNOP1, KNSTRN, KNTC1, KPLCE, KPNA1, KPNA2, KPNA3, KPNA4, KPNA5, KPNA6, KPNA7, KPNB1
66. KPRP, KPTN, KRAS, KRBA1, KRBOX4, KRBOX5, KRCC1, KREMEN1, KRI1, KRIT1, KRR1, KRT1, KRT10, KRT12, KRT13, KRT14, KRT15, KRT16, KRT17, KRT18, KRT19, KRT2, KRT20, KRT222, KRT23, KRT24, KRT25, KRT26, KRT27, KRT28, KRT3, KRT31, KRT32, KRT33A, KRT33B, KRT34, KRT35, KRT36, KRT37, KRT38, KRT39, KRT4, KRT40, KRT5, KRT6A, KRT6B, KRT6C, KRT7, KRT71, KRT72
67. KRT73, KRT74, KRT75, KRT76, KRT77, KRT78, KRT79, KRT8, KRT80, KRT81, KRT82, KRT83, KRT84, KRT85, KRT86, KRT9, KRTAP10-11, KRTAP11-1, KRTAP9-3, KRTCAP3, KSR1, KSR2, KTN1, KXD1, KY, KYAT1, KYAT3, KYNU, L1CAM, L1RE1, L1TD1, L3HYPDH, L3MBTL4, LACC1, LACTB, LACTB2, LAD1, LAG3, LAGE3, LAMA4, LAMA5, LAMB1, LAMB2, LAMC2, LAMP1, LAMP2, LAMP3, LAMTOR1, LAMTOR2, LAMTOR3
68. LAMTOR4, LAMTOR5, LANCL1, LANCL2, LAP3, LAPTM4A, LAPTM4B, LAPTM5, LARGE1, LARGE2, LARP1, LARP1B, LARP4, LARP4B, LARP6, LARP7, LARS1, LARS2, LAS1L, LASP1, LATS1, LATS2, LAX1, LAYN, LBH, LBHD1, LBR, LCA5, LCA5L, LCE1A, LCE1B, LCE1C, LCE1D, LCE1E, LCE1F, LCE2A, LCE2B, LCE2C, LCE2D, LCE3A, LCE3B, LCE3C, LCE3D, LCE3E, LCE4A, LCE5A, LCK, LCLAT1, LCMT1, LCMT2
69. LCOR, LCP1, LCP2, LDAF1, LDB3, LDHA, LDHAL6A, LDHAL6B, LDHB, LDHC, LDHD, LDLR, LDLRAD1, LDLRAD4, LDLRAP1, LEF1, LEG1, LELP1, LEMD1, LEMD3, LENG1, LENG9, LEO1, LEPR, LEPROT, LETM2, LETMD1, LFNG, LGALS1, LGALS13, LGALS2, LGALS3, LGALS4, LGALS7B, LGALS8, LGALS9, LGALS9B, LGALS9C, LGALSL, LGI1, LGMN, LGR4, LGR6, LGSN, LHB, LHFPL2, LHFPL3, LHPP, LHX8, LIAT1
70. LIF, LIG1, LIG4, LILRA1, LILRA3, LILRB1, LILRB2, LILRB5, LIMA1, LIMCH1, LIMD1, LIMD2, LIMK1, LIMK2, LIMS1, LIMS2, LIMS3, LIN28A, LIN28B, LIN52, LIN54, LIN7A, LIN7B, LIN7C, LINC00313, LINC00482, LINC00612, LINC01554, LINC02693, LINC02875, LINC02908, LINC02913, LIPA, LIPE, LIPF, LIPM, LITAF, LIX1, LIX1L, LLGL1, LLGL2, LLPH, LMAN1, LMAN2L, LMBR1, LMBRD2, LMCD1, LMF2, LMLN, LMNA
71. LMNB1, LMNB2, LMNTD1, LMNTD2, LMO2, LMO3, LMO7, LMOD1, LMOD3, LMTK2, LMX1A, LNP1, LNPEP, LNPK, LNX1, LNX2, LONP1, LONP2, LONRF1, LONRF2, LONRF3, LORICRIN, LOXHD1, LOXL3, LOXL4, LPA, LPAR4, LPAR6, LPCAT1, LPCAT2, LPGAT1, LPIN1, LPIN2, LPIN3, LPL, LPO, LPP, LPXN, LRAT, LRATD1, LRATD2, LRBA, LRCH1, LRCH2, LRCH3, LRCH4, LRFN2, LRG1, LRIF1, LRIG1
72. LRIG2, LRIG3, LRP1, LRP1B, LRP2, LRP2BP, LRP4, LRP5, LRP5L, LRP6, LRPAP1, LRPPRC, LRR1, LRRC1, LRRC10, LRRC14, LRRC15, LRRC18, LRRC2, LRRC20, LRRC24, LRRC27, LRRC28, LRRC3, LRRC31, LRRC34, LRRC36, LRRC37B, LRRC39, LRRC4, LRRC40, LRRC41, LRRC42, LRRC45, LRRC46, LRRC47, LRRC49, LRRC4B, LRRC4C, LRRC51, LRRC56, LRRC57, LRRC58, LRRC61, LRRC7, LRRC71, LRRC73, LRRC74A, LRRC8A, LRRC8B
73. LRRC8C, LRRC8D, LRRC8E, LRRCC1, LRRFIP1, LRRFIP2, LRRIQ1, LRRIQ3, LRRIQ4, LRRK1, LRRK2, LRRN3, LRRN4, LRRTM3, LRRTM4, LRSAM1, LRTM1, LRWD1, LSAMP, LSG1, LSM1, LSM10, LSM11, LSM12, LSM14A, LSM14B, LSM2, LSM3, LSM4, LSM5, LSM6, LSM7, LSM8, LSMEM1, LSP1, LSR, LSS, LST1, LTA4H, LTB, LTBP1, LTBP4, LTF, LTK, LTN1, LTO1, LTV1, LUC7L, LUC7L2, LUC7L3
74. LURAP1, LURAP1L, LUZP1, LUZP2, LVRN, LXN, LY9, LY96, LYL1, LYN, LYPD3, LYPD5, LYPD6, LYPLA1, LYPLA2, LYPLAL1, LYRM2, LYSMD3, LYST, LYZ, LZIC, LZTFL1, LZTR1, LZTS1, LZTS2, LZTS3, M0QYT9, M0QZ12, M0QZ22, M0QZI7, M0R026, M0R104, M0R160, M0R1D2, M0R210, M1AP, M1S623, M6PR, M9RSF4, MAB21L1, MAB21L2, MAB21L3, MAB21L4, MACC1, MACF1, MACIR, MACO1, MACROD2, MACROH2A1, MAD1L1
75. MAD2L1, MAD2L1BP, MAD2L2, MADD, MAEA, MAEL, MAF1, MAFB, MAFIP, MAGEA1, MAGEA10, MAGEA11, MAGEA12, MAGEA2B, MAGEA3, MAGEA4, MAGEA6, MAGEA8, MAGEA9B, MAGEB10, MAGEB18, MAGEB2, MAGEB4, MAGEB6, MAGEC1, MAGEC2, MAGED1, MAGED2, MAGED4, MAGEE1, MAGEE2, MAGEF1, MAGEH1, MAGEL2, MAGI1, MAGI2, MAGI3, MAGIX, MAGOH, MAK, MAK16, MAL, MALL, MALSU1, MALT1, MAMDC2, MAML1, MAML2, MAMSTR, MAN1A1
76. MAN1C1, MAN2A2, MAN2B1, MAN2C1, MANBA, MANEAL, MANSC1, MAP1A, MAP1B, MAP1LC3A, MAP1LC3B, MAP1LC3B2, MAP1LC3C, MAP1S, MAP2, MAP2K1, MAP2K2, MAP2K3, MAP2K4, MAP2K5, MAP2K6, MAP2K7, MAP3K1, MAP3K10, MAP3K11, MAP3K12, MAP3K13, MAP3K14, MAP3K15, MAP3K19, MAP3K2, MAP3K20, MAP3K21, MAP3K3, MAP3K4, MAP3K5, MAP3K6, MAP3K7, MAP3K7CL, MAP3K8, MAP3K9, MAP4, MAP4K1, MAP4K2, MAP4K3, MAP4K4, MAP4K5, MAP6, MAP7, MAP7D1

Category: cytosol (part 2 of 4)